Caption: Exosome and microvesicle biogenesis. (A) Exosomes are formed in the lumen of multivesicular bodies (MVBs) through two biological signaling cascades: (1) the endosomal sorting complex required for transport (ESCRT)-dependent, and (2) the ESCRT-independent pathways. In the ESCRT-dependent pathway, exosomes are produced by the action of four different ESCRT complexes (ESCRT-0, -I, -II, and III). In the ESCRT-independent pathway, exosomes are created by the accumulation of ceramide when acid sphingomyelinases (aSmases) and neutral sphingomyelinases (nSmases) hydrolyze sphingomyelin. Rab proteins mediate the transport of the MVB, and SNARE molecules drive the fusion of vesicles with the plasma membrane. Fusion of membranes leads to the secretion of different subpopulations of vesicles (e.g. Exo-L, Exo-S and exomeres), which exhibit distinct DNA, RNA and protein signatures. (B) Microvesicles are secreted through the invagination of the plasma membrane. Flippases and floppases rearrange the lipid content of the outer layer of the plasma membrane, resulting in the enrichment of phosphatidylserine (PS), phosphatidylethanolamine (PE) and ceramide. Lipid remodeling changes the curvature of the plasma membrane, thereby forming the budding of the microvesicle, which is triggered by increases in Ca2+ concentration. The exact mechanism of microvesicle excision remains mostly unknown. However, the ESCRT-III complex and changes in actin dynamics driven by the small GTPase RhoA and cofilin 1 may be involved.
Paper: Message in a vesicle – trans-kingdom intercommunication at the vector–host interface. Adela S. Oliva Chávez, et al. J Cell Sci. 2019 Mar 15;132(6):jcs224212. PMC6451414, F1
Pathway figure: Exosome and microvesicle biogenesis
